foxj1b (ZFIN:ZDB-GENE-041212-76)
GO-CAM causal activity model. Organism: Danio rerio.

Annotated activities:
- foxj1b acts causally upstream of or within heart looping [mutant phenotype: PMID 19284996]
- foxj1b acts causally upstream of or within cilium assembly [mutant phenotype: PMID 19011630]
- foxj1b acts causally upstream of or within auditory receptor cell stereocilium organization [mutant phenotype: PMID 21205793]
- foxj1b acts causally upstream of or within heart jogging [mutant phenotype: PMID 19284996]
- foxj1b acts causally upstream of or within determination of left/right symmetry [mutant phenotype: PMID 19284996]